HmgR - Pseudomonadaceae
Pseudomonadaceae, RegPrecise 3

Biological process: Tyrosine degradation
Effector: Homogentisate
Regulator family: IclR
Regulator type: Transcription factor
Regulation mode: repressor
Genomes: Pseudomonas putida KT2440 (4 genes); Pseudomonas aeruginosa PAO1 (5 genes); Pseudomonas fluorescens Pf-5 (5 genes); Pseudomonas syringae pv. tomato str. DC3000 (5 genes); Pseudomonas entomophila L48 (5 genes)
Most common sites: ATCGTAATCAGATTACGAA, TTCGTAATCTGATTACGAT, ATCGTAATTCAATTACGCA, TGCGTAATTGAATTACGAT, ATCGTAATCCAATTACGCA, AACGTAATTTGATTGCCCA

Regulated gene orthologs, most conserved first:
- hmgR (Tyrosine degradation transcriptional regulator, IclR family): 5 of 5 genomes (PP4622, PA2010, PFL_0966, PSPTO3552, PSEEN4613)
- hmgA (Homogentisate 1,2-dioxygenase (EC 1.13.11.5)): 5 of 5 genomes (PP4621, PA2009, PFL_0967, PSPTO3551, PSEEN4612)
- hmgC (Fumarylacetoacetase (EC 3.7.1.2)): 5 of 5 genomes (PP4620, PA2008, PFL_0968, PSPTO3550, PSEEN4611)
- hmgB (Maleylacetoacetate isomerase (EC 5.2.1.2)): 5 of 5 genomes (PP4619, PA2007, PFL_0969, PSPTO3554, PSEEN4610)
- COG2814 (Predicted tyrosine transporter, COG2814 family): 3 of 5 genomes (PA2006, PFL_0970, PSEEN4609)
- hpd (4-hydroxyphenylpyruvate dioxygenase (EC 1.13.11.27)): 1 of 5 genomes (PSPTO3553)
